# sulfoquinovosidase
EC 3.2.1.199
Class: Hydrolases > Glycosylases > Glycosidases, i.e. enzymes that hydrolyse O- and S-glycosyl compounds
Systematic name: 6-sulfo-alpha-D-quinovosyl diacylglycerol 6-sulfo-D-quinovohydrolase (configuration-retaining)
Also called: yihQ (gene name); 6-sulfo-alpha-D-quinovosyl diacylglycerol 6-sulfo-D-quinovohydrolase

Reaction
* a 6-sulfo-alpha-D-quinovosyl diacylglycerol + H2O = 6-sulfo-alpha-D-quinovose + a 1,2-diacylglycerol

Reactions in KEGG
* Sulfoquinovosyldiacylglycerol + H2O <=> 6-Sulfo-alpha-D-quinovose + 1,2-Diacyl-sn-glycerol (R11543)

Substrates
* 6-sulfo-alpha-D-quinovosyl diacylglycerol; H2O

Products
* 6-sulfo-alpha-D-quinovose; 1,2-diacylglycerol

Comment
* The enzyme, characterized from the bacteria Escherichia coli and Pseudomonas putida, hydrolyses terminal non-reducing alpha-sulfoquinovoside residues in alpha-sulfoquinovosyl diacylglycerides and alpha-sulfoquinovosyl glycerol using a retaining mechanism. The enzyme belongs to the glycosyl hydrolase GH31 family.

Orthologs
* sulfoquinovosidase (yihQ, K15922): E. coli yihQ

History
* EC 3.2.1.199 created 2016

References
* Shibuya I and Benson A A. Hydrolysis of alpha-sulphoquinovosides by beta-galactosidase. Nature 192:1186-1187 (1961)
* Speciale G et al. YihQ is a sulfoquinovosidase that cleaves sulfoquinovosyl diacylglyceride sulfolipids. Nat Chem Biol 12:215-7 (2016) PMID:26878550
